PELI1 (pellino E3 ubiquitin protein ligase 1)
Homo sapiens, UbiBrowser, known E3 ligase substrates

E3 family: RING

Substrates (10):
- BCL6 (BCL6 transcription repressor): PELI1 directly interacted with the oncoprotein B cell chronic lymphocytic leukemia (BCL6) and induced lysine 63-mediated BCL6 polyubiquitination; PMID 25295537
- BIRC3 (baculoviral IAP repeat containing 3): We found that although both Traf6 and Peli1 induced K63 ubiquitination of c-IAP2, the wild-type Peli1 markedly promoted the Traf6-mediated c-IAP2 ubiquitination (Fig. 5b, Supplementary Fig. 8a).; PMID 23603814
- IRAK1 (interleukin 1 receptor associated kinase 1): In support of this hypothesis we show that Pellino proteins induce IRAK-1 polyubiquitination in a RING-dependent manner; PMID 16884718
- MAP3K14 (mitogen-activated protein kinase kinase kinase 14): Mechanically, Peli1 functions as an E3 ligase to associate with NF-kappaB inducing kinase (NIK) and mediates NIK Lys48 ubiquitination and degradation; PMID 29555915
- MDM4 (MDM4 regulator of p53): Peli1 bound Mdmx in vitro and in vivo and promoted high levels of ubiquitination of Mdmx; PMID 29523541
- RALBP1 (ralA binding protein 1): Notably, Peli1 bound to and ubiquitinated RIP1, a signaling molecule that mediates IKK activation induced by the TLR3 and TLR4 adaptor TRIF; PMID 19734906
- RIPK1 (receptor interacting serine/threonine kinase 1): PMID 19734906
- RIPK3 (receptor interacting serine/threonine kinase 3): However, while screening for RIP3-binding proteins, we discovered that pellino E3 ubiquitin protein ligase 1 (PELI1) also interacts directly with RIP3 protein; further investigation in this study revealed that PELI1 also targets RIP3 for proteasome-dependent degradation; PMID 30269743
- TRAF3 (TNF receptor associated factor 3): PMID 23603814
- TSC1 (TSC complex subunit 1): Our data suggest that Peli1 mediates K63 ubiquitination of the mTORC1 inhibitor TSC1, which in turn facilitates the binding of TSC1 to its partner protein TSC2.; PMID 33215753
